MNXR165123: reaction in the MetaNetX namespace

Reaction: 2 H(+) + ADP + gamma-L-glutamyl-L-glutamate residue + phosphate = ATP + L-glutamic acid residue + L-glutamate
Mass and charge balanced.

The same reaction in each source database:
- MetaCyc RXN-20876: ATP + a [beta-tubulin]-L-glutamate + L-glutamate => a [beta-tubulin]-(gamma-L-glutamyl)-L-glutamate + ADP + phosphate + H+
- MetaCyc RXN-20880: ATP + a [tubulin]-L-glutamate + L-glutamate => a [tubulin]-gamma-L-glutamyl-L-glutamate + ADP + phosphate + H+
